Curated chemical-gene interactions, Comparative Toxicogenomics Database
Organism: Mus musculus

Interactions in context:
- the compound inhibits the reaction [Lipopolysaccharides results in increased expression of IL1B mRNA] (PMID 25913072)
- the compound inhibits the reaction [Lipopolysaccharides results in increased expression of IL1B protein] (PMID 25913072)
- the compound inhibits the reaction [Lipopolysaccharides results in increased expression of IL6 mRNA] (PMID 25913072)
- the compound inhibits the reaction [Lipopolysaccharides results in increased expression of IL6 protein] (PMID 25913072)
- the compound inhibits the reaction [lipopolysaccharide, Escherichia coli O111 B4 results in increased expression of and affects the localization of JUN protein] (PMID 25913072)
- the compound inhibits the reaction [Lipopolysaccharides results in increased expression of JUN protein modified form] (PMID 25913072)
- the compound inhibits the reaction [lipopolysaccharide, Escherichia coli O111 B4 results in increased phosphorylation of MAP2K7 protein] (PMID 25913072)
- the compound inhibits the reaction [lipopolysaccharide, Escherichia coli O111 B4 results in increased phosphorylation of MAP3K7 protein] (PMID 25913072)
- the compound inhibits the reaction [lipopolysaccharide, Escherichia coli O111 B4 results in increased phosphorylation of MAPK8 protein] (PMID 25913072)
- the compound inhibits the reaction [lipopolysaccharide, Escherichia coli O111 B4 results in increased phosphorylation of MAPK9 protein] (PMID 25913072)
- the compound inhibits the reaction [lipopolysaccharide, Escherichia coli O111 B4 results in increased expression of NOS2 mRNA] (PMID 25913072)
- the compound inhibits the reaction [lipopolysaccharide, Escherichia coli O111 B4 results in increased expression of NOS2 protein] (PMID 25913072)
- the compound inhibits the reaction [lipopolysaccharide, Escherichia coli O111 B4 results in increased expression of PTGS2 mRNA] (PMID 25913072)
- the compound inhibits the reaction [lipopolysaccharide, Escherichia coli O111 B4 results in increased expression of PTGS2 protein] (PMID 25913072)
- the compound inhibits the reaction [Lipopolysaccharides results in increased expression of TNF mRNA] (PMID 25913072)
- the compound inhibits the reaction [Lipopolysaccharides results in increased expression of TNF protein] (PMID 25913072)

Effects on cell and tissue processes:
- the compound inhibits the reaction [lipopolysaccharide, Escherichia coli O111 B4 results in increased positive regulation of JNK cascade], in Macrophages, Cell Line (PMID 25913072)
- the compound inhibits the reaction [[lipopolysaccharide, Escherichia coli O111 B4 results in increased positive regulation of JNK cascade] which results in increased expression of IL6 mRNA], in Macrophages, Cell Line (PMID 25913072)
- the compound inhibits the reaction [[lipopolysaccharide, Escherichia coli O111 B4 results in increased positive regulation of JNK cascade] which results in increased expression of IL6 protein], in Macrophages, Cell Line (PMID 25913072)
- the compound inhibits the reaction [[lipopolysaccharide, Escherichia coli O111 B4 results in increased positive regulation of JNK cascade] which results in increased expression of TNF mRNA], in Macrophages, Cell Line (PMID 25913072)
- the compound inhibits the reaction [[lipopolysaccharide, Escherichia coli O111 B4 results in increased positive regulation of JNK cascade] which results in increased expression of TNF protein], in Macrophages, Cell Line (PMID 25913072)
- the compound inhibits the reaction [Lipopolysaccharides results in increased positive regulation of JNK cascade], in Liver (PMID 25913072)
- the compound inhibits the reaction [lipopolysaccharide, Escherichia coli O111 B4 results in increased positive regulation of nitric oxide biosynthetic process], in Macrophages, Cell Line (PMID 25913072)
- the compound inhibits the reaction [lipopolysaccharide, Escherichia coli O111 B4 results in increased positive regulation of prostaglandin secretion], in Macrophages, Cell Line (PMID 25913072)

Compound: alpha-chaconine (MeSH C011860)
